# References for The Mitochondria-Targeting Organic Sensitizer (MTOS) Family (TC 8.A.255)

Jing, R., S. Si, S. Zhu, X. Tang, and Z. Jiang. (2025). Current advancements in the investigation of mitochondria-targeting organic sensitizers in cancer immunotherapy. Biomater Sci. [Epub: Ahead of Print]